Curated chemical-gene interactions, Comparative Toxicogenomics Database
Organism: Chinchilla

The compound results in increased expression of protein:
- GAP43 (PMID 19435600)

Compound: Carboplatin (MeSH D016190)
